A lipid-related gene of Homo sapiens (LIPID MAPS Proteome Database).

EC Number: 3.1.3.2
Catalytic Activity: A phosphate monoester + H(2)O = an alcohol + phosphate.
Function: Hydrolyzes lysophosphatidic acid (LPA) containing a medium length fatty acid chain to the corresponding monoacylglycerol. Has highest activity with lysophosphatidic acid containing myristate (C14:0), monounsaturated oleate (C18:1) or palmitate (C16:0), and lower activity with C18:0 and C6:0 lysophosphatidic acid. {ECO
Induction: Induced with the differentiation from myoblast to myotube.
Similarity: Belongs to the histidine acid phosphatase family.
Subcellular Location: Mitochondrion .
Subunit: Monomer.
Tissue Specificity: Highly expressed in kidney, heart, small intestine, muscle, liver, prostate, testis, ovary and weakly expressed in thymus and colon. {ECO
KEGG pathways: Riboflavin metabolism
BioCyc pathways: NAD phosphorylation and dephosphorylation
GO function: acid phosphatase activity (IEA); lysophosphatidic acid phosphatase activity (IDA)
GO process: dephosphorylation (IDA); lysobisphosphatidic acid metabolic process (IDA); phospholipid metabolic process (IMP)
GO component: cytoplasm (IDA); mitochondrion (IDA)
Domains: Histidine phosphatase superfamily; Histidine phosphatase superfamily, clade-2

This is ACP6, acid phosphatase 6, lysophosphatidic (Homo sapiens).